Ccl12: innate immunity interactions
Curated in InnateDB. Organism: Mus musculus.

- CCBP2 interacts with Ccl12 (physical association). competition binding, ovary cell line, PMID 9405404
- Etv6 interacts with Ccl12 (physical association; Ccl12 dna). chromatin immunoprecipitation assays, macrophage, PMID 19299558
- Jun interacts with Ccl12 (physical association; Ccl12 dna). chromatin immunoprecipitation assays, macrophage, PMID 19299558